5-hydroxyindoleacetaldehyde:NAD+ oxidoreductase
KEGG reaction R04903

[Equation]
5-Hydroxyindoleacetaldehyde + NAD+ + H2O <=> 5-Hydroxyindoleacetate + H+ + NADH

[Compounds]
  H2O (C00001, H2O)
  NAD+ (C00003, C21H28N7O14P2)
  NADH (C00004, C21H29N7O14P2)
  H+ (C00080, H)
  5-Hydroxyindoleacetaldehyde (C05634, C10H9NO2)
  5-Hydroxyindoleacetate (C05635, C10H9NO3)

[Substrate-product pairs]
  NAD+ / NADH (RC00001)
  5-Hydroxyindoleacetaldehyde / 5-Hydroxyindoleacetate (RC00080)

[Pathways]
  Tryptophan metabolism (map00380)
  Metabolic pathways (map01100)

[Enzymes]
  aldehyde dehydrogenase (NAD+) (EC 1.2.1.3)

[Orthologs]
  aldehyde dehydrogenase (NAD+) (ALDH, K00128): human ALDH2, ALDH1B1, ALDH3A2; budding yeast ALD5, HFD1, ALD3, ALD2, ALD4, ALD6; Arabidopsis ALDH2B7, ALDH3H1, ALDH2B4, ALDH22A1, ALDH3I1, ALDH3F1
  aldehyde dehydrogenase family 9 member A1 (ALDH9A1, K00149): human ALDH9A1
  aldehyde dehydrogenase family 7 member A1 (ALDH7A1, K14085): human ALDH7A1; Arabidopsis ALDH7B4

[Cross-references]
  RHEA: 31218
